Model of cooperation of PLCB3 in the P.aeruginosa-dependent signaling in bronchial epithelial cells
PLCB3 is a key modulator of IL-8 expression in cystic fibrosis bronchial epithelial cells. Valentino Bezzerri, et al. J Immunol. ;186(8):4946-4958. PMC4166552, F9

Model of cooperation of PLCB3 in the P.aeruginosa-dependent signaling in bronchial epithelial cells. The cartoon depicts the signaling pathways elicited by TLRs/MyD88 (A) and P2Y2R/PLCB3 (B), based on previous reports from other investigators and the results presented here. A, Binding of P.aeruginosa surface components (flagellin, pilin) with TLR5 and TLR2 triggers a MyD88-dependent proinflammatory signaling cascade, eventually leading to nuclear translocation of NF-kB, which is a critical transcription factor for the expression of IL-8 gene, together with AP-1 and CHOP. TLRs/MyD88 pathway is sufficient to promote transcription of IL-8 gene. Besides exerting this direct effect, P.aeruginosa induces the extra cellular release of ATP, possibly via a cooperative interaction of TLR5, TLR2 and ASGM1R. B, Extra cellular ATP binds to P2Y2R that activates PLCB3 through the Gaq,11 heterotrimeric GTPase protein. By degrading PIP2, PLCB3 promotes IP3 release and DAG formation. IP3 triggers Ca2+ release from intracellular stores and rise of [Ca2+]c, together with DAG, promotes intracellular translocation of conventional PKC isoforms alpha and beta, which ultimately cooperate in activation of NF-kB. The P2Y2R/PLCB3 pathway is not sufficient to induce IL-8 transcription by itself but strongly act in synergy with the TLR/MyD88 signaling cascade.

Possible Homo sapiens genes, matched automatically to the figure's text: TLR2, PLCB3, TLR5, MYD88
Possible Mus musculus genes, matched automatically to the figure's text: Tlr2, Plcb3, Tlr5, Myd88
